# HrcA - Thermotogales

Organism: Thermotogales
Source: RegPrecise 3
Regulator type: Transcription factor
Regulation mode: repressor
Genomes: Thermotoga sp. RQ2 (8 genes); Thermotoga maritima MSB8 (9 genes); Thermotoga neapolitana DSM 4359 (11 genes); Fervidobacterium nodosum Rt17-B1 (10 genes); Thermotoga petrophila RKU-1 (10 genes); Thermosipho melanesiensis BI429 (8 genes); Petrotoga mobilis SJ95 (8 genes); Thermotoga lettingae TMO (8 genes); Thermosipho africanus TCF52B (8 genes); Thermotogales bacterium TBF 19.5.1 (8 genes); Thermotoga naphthophila RKU-10 (10 genes)
Most common sites: TTAGCACTCAAAAGAAGGGAGTGCTAA, TTATCATTCAAAAGTTTCATTTGCTAT, TTAGCAGTCGAACGATGAGAGTGCTAA, TTATCAAACGTAATATTTGAGTGCTAA, TTATCAAACGAAAAAAATGATTGCTAA, TTATCAAACGTAAGATTTAAGTGCTAA

Regulated gene orthologs, most conserved first:
- hrcA (Heat shock response regulator, HrcA family): 11 of 11 genomes (TRQ2_0076, TM0851, CTN_1724, Fnod_1242, Tpet_0076, Tmel_0089, Pmob_1823, Tlet_1782, THA_306, Kole_1384, Tnap_0076)
- grpE (Heat shock protein): 11 of 11 genomes (TRQ2_0077, TM0850, CTN_1725, Fnod_1243, Tpet_0077, Tmel_0088, Pmob_1824, Tlet_1781, THA_305, Kole_1385, Tnap_0077)
- dnaJ (Chaperone Hsp40): 11 of 11 genomes (TRQ2_0078, TM0849, CTN_1726, Fnod_1244, Tpet_0078, Tmel_0087, Pmob_1825, Tlet_1780, THA_304, Kole_1386, Tnap_0078)
- dnaK (Chaperone Hsp70): 11 of 11 genomes (TRQ2_0558, TM0373, CTN_0304, Fnod_1209, Tpet_0544, Tmel_1128, Pmob_1649, Tlet_0014, THA_1433, Kole_0886, Tnap_0168)
- hsp20 (Chaperone Hsp20): 11 of 11 genomes (TRQ2_0557, TM0374, CTN_0305, Fnod_0102, Tpet_0543, Tmel_1127, Pmob_1650, Tlet_0015, THA_1432, Kole_0885, Tnap_0169)
- groS (GroES chaperonin): 11 of 11 genomes (TRQ2_0431, TM0505, CTN_0166, Fnod_1544, Tpet_0416, Tmel_0053, Pmob_1157, Tlet_0318, THA_270, Kole_1626, Tnap_0286)
- groL (GroEL chaperonin): 11 of 11 genomes (TRQ2_0430, TM0506, CTN_0164, Fnod_1543, Tpet_0415, Tmel_0052, Pmob_1158, Tlet_0317, THA_269, Kole_1627, Tnap_0287)
- clpA (Chaperone protein): 7 of 11 genomes (TRQ2_0054, CTN_1702, Tpet_0054, Tmel_0413, Pmob_1629, THA_711, Tnap_0054)
- TM0370 (Predicted RecA-like ATPase, COG0467): 4 of 11 genomes (TM0370, CTN_0301, Tpet_0547, Tnap_0165)
- TM0369 (Conserved hypothetical protein): 4 of 11 genomes (TM0369, CTN_0300, Tpet_0548, Tnap_0164)
- clpB (Chaperone protein): 3 of 11 genomes (Fnod_0310, Tlet_0016, Kole_0884)
- recF (DNA replication and repair protein RecF): 1 of 11 genomes (Fnod_1362)
- rgyR (Reverse gyrase): 1 of 11 genomes (Fnod_1363)

Biological process: Heat shock response
Effector: Heat shock
Regulator family: HrcA
